Pathway figure: Distinct mechanisms of Ste2 downregulation by the Alpha-arrestins Ldb19, Rod1, and Rog3
Paper: Specific α-Arrestins Negatively Regulate Saccharomyces cerevisiae Pheromone Response by Down-Modulating the G-Protein-Coupled Receptor Ste2. Christopher G. Alvaro, et al. Mol Cell Biol. 2014 Jul;34(14):2660-2681. PMC4097657, F9

Caption: Distinct mechanisms of Ste2 downregulation by the α-arrestins Ldb19, Rod1, and Rog3. The α-factor receptor (Ste2), a polytopic integral membrane protein, exists primarily in three conformational states. In näive cells, Ste2 undergoes spontaneous stochastic dissociation from its cognate heterotrimeric G protein (not shown for clarity) at a certain rate and thereby becomes destabilized. When it does so, it may misfold. Current evidence suggests that Ldb19/Art1 has a primary role in a PM quality-control pathway that mediates Rsp5-dependent ubiquitinylation and endocytic removal of such misfolded PM proteins. In the presence of α-factor, Ste2 undergoes a ligand-induced conformational change that activates and dissociates its cognate G protein; however, in this case, the receptor is stabilized by bound pheromone. Because Rog3-imposed inhibition of pheromone signaling does not obligatorily require its association with or modification by Rsp5, it may act similarly to classical arrestin or β-arrestin by binding to the C-terminal tail of the receptor and sterically preventing additional rounds of G-protein activation by the pheromone-bound receptor. Later during response to pheromone, Ca2+ influx will stimulate the CN-dependent dephosphorylation of Rod1, making Rod1 competent to mediate Rsp5-dependent ubiquitinylation and endocytic removal of the pheromone-bound receptor, a prime example of a stimulus-induced, late-stage, negative-feedback control.
